Reaction: acetyl-CoA (MNXM1104266) + Alcohols (MNXM491162) = Acetic-Esters (MNXM7014) + CoA (MNXM727276)
Not balanced or not checked.

The same reaction in each source database:
- ModelSEED: Acetyl-CoA + Alcohols = CoA + Acetic-Esters

Names: acetyl-CoA:alcohol O-acetyltransferase; ALCOHOL-O-ACETYLTRANSFERASE-RXN.c; alcohol O-acetyltransferase; alcohol acetyltransferase
EC numbers: 2.3.1.84 (alcohol O-acetyltransferase)
Source identifiers: ModelSEED rxn19097
MetaNetX MNXR175275
